Fancl (MGI:MGI:1914280)
GO-CAM causal activity model. Organism: Mus musculus.

Annotated activities:
- Fancl acts causally upstream of or within gamete generation [mutant phenotype: PMID 12417526]
- Fancl acts causally upstream of or within regulation of cell population proliferation [mutant phenotype: PMID 12417526]
- Fancl has protein binding; input Ggn [physical interaction: PMID 12574169]
- Fancl has ubiquitin protein ligase activity [sequence orthology: GO_REF:0000008]
- Fancl has ubiquitin protein ligase activity; input Fancd2 [direct assay: PMID 21229326]
Other statements:
- Fancl (located in nuclear envelope) [physical interaction: PMID 12574169]
- Fancl (located in nucleus) [physical interaction: PMID 12574169]